Reaction: UDP + Digalactosylceramide = Galactocerebroside (homo sapiens) + UDP-alpha-D-galactose
Not balanced or not checked.
Compounds:
- UDP (MNXM1102128; chebi:58223), C9H11N2O12P2, charge -3, SMILES O=C1C=CN([C@@H]2O[C@H](COP(=O)([O-])OP(=O)([O-])[O-])[C@@H](O)[C@H]2O)C(=O)N1
- Digalactosylceramide (MNXM1104229; biggM:digalside_hs), C31H56NO13*, charge 0, SMILES [*]C(=O)N[C@@H](CO[C@@H]1O[C@H](CO)[C@H](O[C@H]2O[C@H](CO)[C@H](O)[C@H](O)[C@H]2O)[C@H](O)[C@H]1O)[C@H](O)/C=C/CCCCCCCCCCCCC
- Galactocerebroside (homo sapiens) (MNXM1103989; biggM:galside_hs), C25H46NO8*, charge 0, SMILES [*]C(=O)N[C@@H](CO[C@@H]1O[C@H](CO)[C@H](O)[C@H](O)[C@H]1O)[C@H](O)/C=C/CCCCCCCCCCCCC
- UDP-alpha-D-galactose (MNXM1104754; chebi:66914), C15H22N2O17P2, charge -2, SMILES O=C1C=CN([C@@H]2O[C@H](COP(=O)([O-])OP(=O)([O-])O[C@H]3O[C@H](CO)[C@H](O)[C@H](O)[C@H]3O)[C@@H](O)[C@H]2O)C(=O)N1

The same reaction in each source database:
- BiGG: H+ + Digalactosylceramide + UDP C9H11N2O12P2 = UDPgalactose + Galactocerebroside (homo sapiens)
- BiGG: H+ + UDP C9H11N2O12P2 + Digalactosylceramide = UDPgalactose + Galactocerebroside (homo sapiens)

Names: UDP-GlcNAc:betaGal beta-1,3-N-acetylglucosaminyltransferase 3, Golgi apparatus; RE2666C

Source identifiers: BiGG B3GNT38g, BiGG RE2666C_1
MetaNetX MNXR189965
